A KEGG ortholog group

[Pathways]
Salmonella infection (map05132)

This ortholog is Gifsy-1 prophage leucine-rich repeat protein.
KEGG ortholog K23942
Symbol: gogB

[References]
Pilar AV et al. GogB is an anti-inflammatory effector that limits tissue damage during Salmonella infection through interaction with human FBXO22 and Skp1. PLoS Pathog 8:e1002773 (2012) doi:10.1371/journal.ppat.1002773
